Caption: Herb-compound-target network of HLJDD (the ellipses represent components of HLJDD, the 3 yellow ellipses represent Coptidis Rhizoma components, the 27 blue ellipses represent Scutellariae Radix components, the 15 pink ellipses represent Phellodendri Chinensis Cortex components, the 9 orange ellipses represent Gardeniae Fructus components, the 10 purple ellipses represent the shared components in the four herbs of HLJDD, and the green round rectangles represent the 193 potential targets of HLJDD).
Paper: Huanglian Jiedu Decoction Exerts Antipyretic Effect by Inhibiting MAPK Signaling Pathway. Xing Li, et al. Evid Based Complement Alternat Med. 2021;2021:2209574. PMC8741374, F3
Pathway figure: Huanglian Jiedu Decoction Exerts Antipyretic Effect by Inhibiting MAPK Signaling Pathway
